PAFAH1B1-PAFAH1B2-PAFAH1B3 (Platelet-activating factor acetylhydrolase IB subunit beta, P43033, P68401, Q29460), Bos taurus

Lipid metabolism enzyme curated in SwissLipids (SLC:000000017). Curated reactions: 1.

1. 1-O-hexadecyl-2-acetyl-sn-glycero-3-phosphocholine + H2O => 1-O-hexadecyl-sn-glycero-3-phosphocholine + acetate + H+ (RHEA:40480)